MNXR171042: reaction in the MetaNetX namespace

Reaction: (15Z)-tetracosenoate + H(+) + glycerol = 1-(15Z-tetracosenoyl)-glycerol + H2O
Mass and charge balanced.
Compounds:
- (15Z)-tetracosenoate (MNXM1108399; chebi:32392), C24H45O2, charge -1, SMILES CCCCCCCC/C=C\CCCCCCCCCCCCCC(=O)[O-]
- H(+) (MNXM1; mnx:PROTON), H, charge 1, SMILES [H+]
- glycerol (MNXM89612; chebi:17754), C3H8O3, charge 0, SMILES OCC(O)CO
- 1-(15Z-tetracosenoyl)-glycerol (MNXM746750; chebi:142506), C27H52O4, charge 0, SMILES CCCCCCCC/C=C\CCCCCCCCCCCCCC(=O)OCC(O)CO
- H2O (WATER; mnx:WATER), H2O, charge 0, SMILES [H]O[H]

The same reaction in each source database:
- Rhea 58100: 1-(15Z-tetracosenoyl)-glycerol + H2O = (15Z)-tetracosenoate + glycerol + H(+)
